SynGO synapse annotation of Fam107a
GO-CAM causal activity model. Organism: Mus musculus.
Rationale: Figure 2: DRR1 (FAM107A) Binds to, Stabilizes, and Bundles F-Actin. Figure 3: DRR1 (FAM107A) affects F-actin assembly in vitro. Figure 4c: "To visualize DRR1 (FAM107A) localization at higher resolution in the hippocampal CA3 via electron microscopy, we performed double immunogold labeling together with synaptophysin (SYP). DRR1 was shown to be predominantly presynaptic (Fig. 4C). Analysis of 48 images (total area assessed was 610 μm2) revealed that 62% of the examined giant boutons (n = 112) were positive and colabeled with the presynaptic marker synaptophysin, whereas only 23% of the postsynaptic thorns were DRR1 positive." Note that only a minor portion of DRR1 is synaptic, even within stained neurons; "Furthermore, we also observed a partial overlap with synapsin, which suggests that DRR1 localizes to some, but presumably not all, synapses (Fig. 4B). Accordingly, correlation coefficients vary between 0.1 and 0.8, depending on which subregion of the neurites is analyzed (Fig. S4B).". Experimental description: Results, Figure 4 legend: "Ultrathin section of mouse hippocampal CA3 stratum lucidum after double immunogold labeling with DRR1 (10-nm particles, black arrows) and synaptophysin (15-nm particles, white arrow)."

Annotated activities:
1. activity of Fam107a [cell-based assay, confocal microscopy, electron microscopy, immunodetection assay: PMID 21969592]
   occurs in: presynaptic actin cytoskeleton (part of glutamatergic synapse (part of hippocampal formation)) [PMID 21969592]

Gene products: Fam107a